Pathway figure: Reparative inflammation takes charge of tissue regeneration
Paper: Reparative inflammation takes charge of tissue regeneration. Michael Karin, et al. Nature. 2016 Jan 21;529(7586):307-315. PMC5228603, F3
Automatic matches of the figure's words to Homo sapiens gene names (unchecked): WNT5A, WNT3A, IL11, LRP6, LRP5, ROR2, ROR1, RHO, LATS1, LATS2, APC, CTNNB1, STAT3

Caption: Cytokine signalling, the Wnt pathway (canonical and non-canonical) and Hippo-independent Src family kinase (SFK)-YAP signalling connects inflammatory signals to the regenerative response. Interleukin (IL)-6, and other members of the cytokine family, signal through receptors that use the gp130 subunit. STAT3 is activated by the tyrosine kinases JAK1 and JAK2 in response to gp130 or IL-22R signalling. In addition, cytokine signalling recruits SFK to gp130, which leads to phosphorylation, stabilization and nuclear translocation of YAP and its orthologue TAZ. Nuclear YAP and TAZ act as transcriptional co-activators of TEAD transcription factors. In non-stimulated epithelial cells, YAP and TAZ remain in the cytoplasm and undergo proteasomal degradation as a result of phosphorylation of inhibitory serine residues by LATS1/2 kinases. LATS1/2 is activated by Hippo/MST and inhibited by non-canonical Wnt signalling (FZD-ROR1/2 complex) owing to Gα12/13-dependent Rho activation. Canonical Wnt signalling (FZD-LPR5/6 complex), however, stabilizes β-catenin by inhibiting its continuous degradation by the destruction complex. Stabilized β-catenin can then translocate to the nucleus and stimulate TCF-mediated gene transcription.
